Diazepam
Organism: Homo sapiens

Receptors in cell-cell communication lists:
1. GABRA4 (Gamma-aminobutyric acid receptor subunit alpha-4): listed by MetaLinksDB; metabolite activation; score 748
2. GABRA6 (Gamma-aminobutyric acid receptor subunit alpha-6): listed by MetaLinksDB; metabolite activation; score 830
3. GABRG2 (Gamma-aminobutyric acid receptor subunit gamma-2): listed by MetaLinksDB; metabolite activation; score 969